Lipid IV(A) biosynthesis in Mannheimia succiniciproducens (strain KCTC 0769BP / MBEL55E)

Class: Glycolipid biosynthesis

Sub-pathway: lipid IV(A) from (3R)-3-hydroxytetradecanoyl-[acyl-carrier-protein] and UDP-N-acetyl-alpha-D-glucosamine
Step 1 of 6: Acyl-[acyl-carrier-protein]--UDP-N-acetylglucosamine O-acyltransferase, gene lpxA (MS0461), UniProt Q65VE2, EC 2.3.1.129
  a (3R)-hydroxyacyl-[ACP] + UDP-N-acetyl-alpha-D-glucosamine = a UDP-3-O-[(3R)-3-hydroxyacyl]-N-acetyl-alpha-D-glucosamine + holo-[ACP] [RHEA:67812]
  Location: Cytoplasm
  Evidence for the pathway: by sequence model
Step 2 of 6: UDP-3-O-acyl-N-acetylglucosamine deacetylase, gene lpxC (MS1659), UniProt Q65RZ4, EC 3.5.1.108
  a UDP-3-O-[(3R)-3-hydroxyacyl]-N-acetyl-alpha-D-glucosamine + H2O = a UDP-3-O-[(3R)-3-hydroxyacyl]-alpha-D-glucosamine + acetate [RHEA:67816]
  Cofactors: Zn(2+)
  Function: Catalyzes the hydrolysis of UDP-3-O-myristoyl-N-acetylglucosamine to form UDP-3-O-myristoylglucosamine and acetate, the committed step in lipid A biosynthesis.
  Evidence for the pathway: by sequence model
Step 4 of 6: UDP-2,3-diacylglucosamine hydrolase, gene lpxH (MS0509), UniProt Q65V94, EC 3.6.1.54
  UDP-2-N,3-O-bis[(3R)-3-hydroxytetradecanoyl]-alpha-D-glucosamine + H2O = 2-N,3-O-bis[(3R)-3-hydroxytetradecanoyl]-alpha-D-glucosaminyl 1-phosphate + UMP + 2 H(+) [RHEA:25213]
  Cofactors: Mn(2+)
  Location: Cell inner membrane; Peripheral membrane protein; Cytoplasmic side
  Function: Hydrolyzes the pyrophosphate bond of UDP-2,3-diacylglucosamine to yield 2,3-diacylglucosamine 1-phosphate (lipid X) and UMP by catalyzing the attack of water at the alpha-P atom. Involved in the biosynthesis of lipid A, a phosphorylated glycolipid that anchors the lipopolysaccharide to the outer membrane of the cell.
  Evidence for the pathway: by sequence model
Step 6 of 6: Tetraacyldisaccharide 4'-kinase, gene lpxK (MS0933), UniProt Q65U20, EC 2.7.1.130
  a lipid A disaccharide + ATP = a lipid IVA + ADP + H(+) [RHEA:67840]
  Function: Transfers the gamma-phosphate of ATP to the 4'-position of a tetraacyldisaccharide 1-phosphate intermediate (termed DS-1-P) to form tetraacyldisaccharide 1,4'-bis-phosphate (lipid IVA).
  Evidence for the pathway: by sequence model
